PADI4: innate immunity interactions
Curated in InnateDB. Organism: Homo sapiens.

- APP physically associates with PADI4 (physical association). protein array, PMID 21832049